Organism: Xanthomonas campestris pv. campestris (strain B100)

Member: Beta-hexosaminidase, gene nagZ (xcc-b100_3020), UniProt B0RX17, EC 3.2.1.52
  Hydrolysis of terminal non-reducing N-acetyl-D-hexosamine residues in N-acetyl-beta-D-hexosaminides.
  Location: Cytoplasm
  Function: Plays a role in peptidoglycan recycling by cleaving the terminal beta-1,4-linked N-acetylglucosamine (GlcNAc) from peptide-linked peptidoglycan fragments, giving rise to free GlcNAc, anhydro-N-acetylmuramic acid and anhydro-N-acetylmuramic acid-linked peptides.
  Evidence for the pathway: by sequence model

Pathway: peptidoglycan recycling (cell wall biogenesis) in Xanthomonas campestris pv. campestris (strain B100).
